RHEA:25147: (2Z,4Z)-2-amino-3-carboxymuconate 6-semialdehyde = quinolinate + H2O + H(+)

Participants:
- (2Z,4Z)-2-amino-3-carboxymuconate 6-semialdehyde [cis,cis-2-ammonio-3-(3-oxoprop-1-enyl)but-2-enedioate(1−)]: CHEBI:77612; formula C7H6NO5, charge -1; SMILES [NH3+]/C(C(=O)[O-])=C(/C=C\C=O)C(=O)[O-]
- quinolinate [quinolinate(2−)]: CHEBI:29959; formula C7H3NO4, charge -2; SMILES O=C([O-])c1cccnc1C(=O)[O-]
- H2O [water]: CHEBI:15377; formula H2O, charge 0; SMILES O
- H(+) [hydron]: CHEBI:15378; formula H, charge 1; SMILES [H+]
Reaction SMILES (left to right): [NH3+]/C(C(=O)[O-])=C(/C=C\C=O)C(=O)[O-]>>O=C([O-])C1=CC=CN=C1C(=O)[O-].[H]O[H].[H+]
Status: approved, chemically balanced.
Cross-references: Reactome R-HSA-197187.5; MetaCyc RXN-5721; KEGG R04293
Comment: This reaction can occur spontaneously.

Literature: PMID:16522801, PMID:15656614, PMID:15909978, PMID:32732435
